Class C VPS/HOPS complex

Organism: Homo sapiens

Subunits
Early endosome antigen 1 (EEA1, UniProt Q15075). Binds phospholipid vesicles containing phosphatidylinositol 3-phosphate and participates in endosomal trafficking
Ras-related protein Rab-5A (RAB5A, UniProt P20339). Required for the fusion of plasma membranes and early endosomes
Vacuolar protein sorting-associated protein 11 homolog (VPS11, UniProt Q9H270). May play a role in vesicle-mediated protein trafficking to lysosomal compartments and in membrane docking/fusion reactions of late endosomes/lysosomes.
Vacuolar protein sorting-associated protein 16 homolog (VPS16, UniProt Q9H269). May play a role in vesicle-mediated protein trafficking to lysosomal compartments and in membrane docking/fusion reactions of late endosomes/lysosomes.
Vacuolar protein sorting-associated protein 18 homolog (VPS18, UniProt Q9P253). May play a role in vesicle-mediated protein trafficking to lysosomal compartments and in membrane docking/fusion reactions of late endosomes/lysosomes.
Vam6/Vps39-like protein (VPS39, UniProt Q96JC1). May play a role in clustering and fusion of late endosomes and lysosomes. Regulator of TGF-beta/activin signaling, inhibiting SMAD3- and activating SMAD2-dependent transcription. Acts by interfering with SMAD3/SMAD4 complex formation, this would lead to inhibition of SMAD3-dependent transcription and relieve SMAD3 inhibition of SMAD2-dependent promoters, thus increasing SMAD2-dependent transcription. Does not affect TGF-beta-induced SMAD2 or SMAD3 phosphorylation, nor SMAD2/SMAD4 complex formation.